spectinabilin biosynthesis (MetaCyc pathway; reactions matched in BKMS-react)

1. 4-aminobenzoate + reduced acceptor + 2 O2 = 4-nitrobenzoate + acceptor + 2 H2O
   enzyme: 4-aminobenzoate N-oxygenase (EC 1.14.99.68)
   note: natural substrates, generic
   ids: MetaCyc RXN-20202; BRENDA BR53177
2. deoxyneoaureothin + 2 O2 + 4 reduced ferredoxin [iron-sulfur] cluster + 4 H+ = neoaureothin + 3 H2O + 4 oxidized ferredoxin [iron-sulfur] cluster
   enzyme: luteothin monooxygenase (EC 1.14.15.37)
   note: natural substrates, generic, polymer, protein
   ids: MetaCyc RXN-20238; BRENDA BS447405
3. holo-[spectinabilin polyketide synthase] + 4-nitrobenzoyl-CoA + (S)-methylmalonyl-CoA + malonyl-CoA + NADPH + H+ = (2Z,4Z,8E,10E,12E,14E)-3,5-dihydroxy-2,4,8,10,12,14-hexamethyl-15-(4-nitrophenyl)pentadeca-2,4,8,10,12,14-hexaenoyl-[spectinabilin polyketide synthase] + CO2 + coenzyme A + NADP+ + H2O
   enzyme: no enzyme assigned
   note: natural substrates, generic, polymer, protein
   ids: MetaCyc RXN-20234
4. S-adenosyl-L-methionine + demethyldeoxyspectinabilin = S-adenosyl-L-homocysteine + deoxyspectinabilin + H+
   enzyme: demethylluteothin O-methyltransferase (EC 2.1.1.353)
   note: natural substrates, polymer
   ids: MetaCyc RXN-20237
5. 4-Nitrobenzoate + CoA + ATP = 4-Nitrobenzoyl-CoA + AMP + diphosphate
   enzyme: medium-chain acyl-CoA ligase (EC 6.2.1.2) [Homo sapiens ACSM2A, ACSM2B, ACSF2, ACSL3, ACSL6, ACSM1, ACSM3, ACSM4, ACSM5, ACSM6; Mus musculus Acsf2, Acsl3, Acsl6, Acsm1, Acsm2, Acsm3, Acsm4, Acsm5; Arabidopsis thaliana AAE11, AAE7]; 4-chlorobenzoate-CoA ligase (EC 6.2.1.33);  (EC 6.2.1.M32)
   note: natural substrates
   ids: MetaCyc RXN-20207; BRENDA BS324
6. (2Z,4Z,8E,10E,12E,14E)-3,5-dihydroxy-2,4,8,10,12,14-hexamethyl-15-(4-nitrophenyl)pentadeca-2,4,8,10,12,14-hexaenoyl-[spectinabilin polyketide synthase] = demethyldeoxyspectinabilin + holo-[spectinabilin polyketide synthase]
   enzyme: no enzyme assigned
   note: natural substrates, generic, polymer, protein
   ids: MetaCyc RXN-20236
Gene names in square brackets are Swiss-Prot proteins with that EC number.